# The Hydroxyl-rich Cholesterol-Flexible Alkyl Chain-Crown Ether Ion Transporter (H-CIT-A-CE) Family (TC 1.D.176)

Transporter Classification Database family. Class 1: Channels/Pores; subclass 1.D: Non-Ribosomally Synthesized Channels.

The Hydroxyl-rich Cholesterol-Flexible Alkyl Chain-Crown Ether Ion Transporter (H-CIT-A-CE) Family The ion-fishing mechanism underlying ion transport across membranes mediated by an artificial ion transporter, composed of a hydroxyl-rich cholesterol group, a flexible alkyl chain, and a crown ether, have been investigated (Miao et al. 2022). The transporter can spontaneously insert into the membrane and switch between the folded (U-shaped) and extended (I-shaped) conformations. The free-energy profile associated with the conformational transition indicates that compared with the U-shaped conformation of the transporter, the I-shaped one is thermodynamically more favorable. The free-energy profiles describing ion translocation reveal the transporter capturing the ion in the U-shape on one side of the membrane and releasing it in the I-shape on the other side. This constitutes a key way for the highly efficient transport of K+ ions. This presents a rigorous and rational framework to decipher the detailed ion-fishing mechanism of transmembrane ion transport with exceptionally high activity (Miao et al. 2022).